Alamandine
Type: chemical
Organism: Homo sapiens
Identifier: CID:44192273

Curated causal relations that act on it:
1. Angiotensin 1-7 (Angiotensinogen) up-regulates the activity of Alamandine (chemical) by catalytic activity.
  Evidence (PMID 24389733; in vitro): Newly discovered peptide, alamandine, have been identified. Alamandine is generated by catalysis of Ang A via ACE2 or directly from Ang-(1–7).